Biosynthesis of raimonol in Streptomyces anulatus

Organism: Streptomyces anulatus (NCBI taxon 1892)
Biosynthetic class: terpene
Locus: LC064029.1
Annotation: completeness unknown, quality questionable.

Compounds
- raimonol: C20H32O, 288.2453 Da; SMILES C/C(=C\C[C@H]1C(=C)[C@H](C[C@@H]2[C@@]1(CCCC2(C)C)C)O)/C=C; database ids pubchem:102297697

Genes, in cluster order
- cvnA (BAR97455.1): histidine sensor kinase
- cvnB (BAR97456.1): hypothetical protein
- cvnC (BAR97457.1): hypothetical protein
- cvnD (BAR97458.1): ATP/GTP-binding protein
- BAR97459.1: hypothetical protein. predicted role: biosynthetic, additional
- rmnA (BAR97460.1): geranylgeranyl diphosphate synthase. predicted role: biosynthetic, additional
- rmnB (BAR97461.1): labdadienyl diphosphate synthase
- rmnC (BAR97462.1): cytochrome P450. predicted role: biosynthetic, additional; domains p450
- rmnD (BAR97463.1): labdatriene synthase. predicted role: biosynthetic; domains Terpene_synth_C
- BAR97464.1: hypothetical protein

References: PMID 26507838